OPRM1 (Homo sapiens): relations recorded in PhosphoSitePlus

OPRM1 has its phosphorylation controlled by CAMK2A [PMID 10908300]; GRK2 [PMID 18463167, 21292762, 22375000, 35504962].